# Globoside Globo-B (t18:0)

SwissLipids class SLM:000758243.
Synonyms: alpha-D-Gal-(1->3)-[alpha-L-Fuc-(1->2)]-beta-D-Gal-(1->3)-beta-D-GalNAc-(1->3)-alpha-D-Gal-(1->4)-beta-D-Gal-(1->4)-beta-D-Glc-(1<->1')-ceramide(t18:0)
Parent class: Globoside Globo-B
Formula: C63H111N2O38R
SMILES: O([C@@H]1[C@H](O[C@@H](OC[C@@H]([C@@H]([C@@H](CCCCCCCCCCCCCC)O)O)NC(*)=O)[C@@H]([C@H]1O)O)CO)[C@H]2[C@@H]([C@H]([C@H]([C@H](O2)CO)O[C@@H]3[C@@H]([C@H]([C@H]([C@H](O3)CO)O)O[C@H]4[C@@H]([C@H]([C@H]([C@H](O4)CO)O)O[C@H]5[C@@H]([C@H]([C@H]([C@H](O5)CO)O)O[C@@H]6[C@@H]([C@H]([C@H]([C@H](O6)CO)O)O)O)O[C@@H]7O[C@H]([C@H]([C@H]([C@@H]7O)O)O)C)NC(=O)C)O)O)O
ChEBI: CHEBI:141022
Lipid structures in the class: 85